Source: MetaCyc pathway diagram

Processes:
1. H2O + 1,2-dichloroethane => chloride + H+ + 2-chloroethanol
   catalysed by: DhlA (inhibited by Hg2+, p-chloromercuribenzoate, N-ethylmaleimide, iodoacetamide)
2. 2-chloroethanol + 2 an oxidized cytochrome cL <=> 2 a reduced cytochrome cL + 2 H+ + chloroacetaldehyde
   catalysed by: methanol dehydrogenase (2-chloroethanol dehydrogenase, 10 kDa polypeptide)
3. chloroacetaldehyde + H2O + NAD+ <=> NADH + 2-chloroacetate + 2 H+
   catalysed by: acetaldehyde dehydrogenase
4. H2O + 2-chloroacetate => H+ + glycolate + chloride
   catalysed by: DhlB

Pathway name: 1,2-dichloroethane degradation

Identifier: 12DICHLORETHDEG-PWY
